Pathway: L-tyrosine biosynthesis
Organism: Staphylococcus saprophyticus subsp. saprophyticus (strain ATCC 15305 / DSM 20229 / NCIMB 8711 / NCTC 7292 / S-41)

Class: Amino-acid biosynthesis

Sub-pathway: (4-hydroxyphenyl)pyruvate from prephenate (NAD(+) route)
Step 1 of 1: Prephenate dehydrogenase, gene tyrA (SSP1387), UniProt Q49XG5, EC 1.3.1.12
  prephenate + NAD(+) = 3-(4-hydroxyphenyl)pyruvate + CO2 + NADH [RHEA:13869]
